4-(5-benzo(1,3)dioxol-5-yl-4-pyridin-2-yl-1H-imidazol-2-yl)benzamide (part 22 of 119)
Homo sapiens, Comparative Toxicogenomics Database, MeSH C459179

- [NOG protein co-treated with Phenylmercuric Acetate co-treated with dorsomorphin co-treated with 4-(5-benzo(1,3)dioxol-5-yl-4-pyridin-2-yl-1H-imidazol-2-yl)benzamide] results in increased expression of CPE mRNA (PMID 27188386)
- [NOG protein co-treated with trichostatin A co-treated with dorsomorphin co-treated with 4-(5-benzo(1,3)dioxol-5-yl-4-pyridin-2-yl-1H-imidazol-2-yl)benzamide] results in increased expression of CPE mRNA (PMID 27188386)
- [NOG protein co-treated with Valproic Acid co-treated with dorsomorphin co-treated with 4-(5-benzo(1,3)dioxol-5-yl-4-pyridin-2-yl-1H-imidazol-2-yl)benzamide] results in increased expression of CPE mRNA (PMID 27188386)
- [NOG protein co-treated with Vorinostat co-treated with dorsomorphin co-treated with 4-(5-benzo(1,3)dioxol-5-yl-4-pyridin-2-yl-1H-imidazol-2-yl)benzamide] results in increased expression of CPE mRNA (PMID 27188386)
- [NOG protein co-treated with entinostat co-treated with dorsomorphin co-treated with 4-(5-benzo(1,3)dioxol-5-yl-4-pyridin-2-yl-1H-imidazol-2-yl)benzamide] results in increased expression of CPEB1 mRNA (PMID 27188386)
- [NOG protein co-treated with mercuric bromide co-treated with dorsomorphin co-treated with 4-(5-benzo(1,3)dioxol-5-yl-4-pyridin-2-yl-1H-imidazol-2-yl)benzamide] results in increased expression of CPEB2 mRNA (PMID 27188386)
- [NOG protein co-treated with methylmercuric chloride co-treated with dorsomorphin co-treated with 4-(5-benzo(1,3)dioxol-5-yl-4-pyridin-2-yl-1H-imidazol-2-yl)benzamide] results in increased expression of CPEB2 mRNA (PMID 27188386)
- [NOG protein co-treated with p-Chloromercuribenzoic Acid co-treated with dorsomorphin co-treated with 4-(5-benzo(1,3)dioxol-5-yl-4-pyridin-2-yl-1H-imidazol-2-yl)benzamide] results in increased expression of CPEB2 mRNA (PMID 27188386)
- [NOG protein co-treated with Phenylmercuric Acetate co-treated with dorsomorphin co-treated with 4-(5-benzo(1,3)dioxol-5-yl-4-pyridin-2-yl-1H-imidazol-2-yl)benzamide] results in increased expression of CPEB2 mRNA (PMID 27188386)
- [NOG protein co-treated with Thimerosal co-treated with dorsomorphin co-treated with 4-(5-benzo(1,3)dioxol-5-yl-4-pyridin-2-yl-1H-imidazol-2-yl)benzamide] results in decreased expression of CPEB2 mRNA (PMID 27188386)
- [NOG protein co-treated with trichostatin A co-treated with dorsomorphin co-treated with 4-(5-benzo(1,3)dioxol-5-yl-4-pyridin-2-yl-1H-imidazol-2-yl)benzamide] results in increased expression of CPEB2 mRNA (PMID 27188386)
- [NOG protein co-treated with Phenylmercuric Acetate co-treated with dorsomorphin co-treated with 4-(5-benzo(1,3)dioxol-5-yl-4-pyridin-2-yl-1H-imidazol-2-yl)benzamide] results in increased expression of CPEB4 mRNA (PMID 27188386)
- [NOG protein co-treated with Panobinostat co-treated with dorsomorphin co-treated with 4-(5-benzo(1,3)dioxol-5-yl-4-pyridin-2-yl-1H-imidazol-2-yl)benzamide] results in increased expression of CPED1 mRNA (PMID 27188386)
- [NOG protein co-treated with trichostatin A co-treated with dorsomorphin co-treated with 4-(5-benzo(1,3)dioxol-5-yl-4-pyridin-2-yl-1H-imidazol-2-yl)benzamide] results in increased expression of CPED1 mRNA (PMID 27188386)
- [NOG protein co-treated with Valproic Acid co-treated with dorsomorphin co-treated with 4-(5-benzo(1,3)dioxol-5-yl-4-pyridin-2-yl-1H-imidazol-2-yl)benzamide] results in increased expression of CPED1 mRNA (PMID 27188386)
- [NOG protein co-treated with Vorinostat co-treated with dorsomorphin co-treated with 4-(5-benzo(1,3)dioxol-5-yl-4-pyridin-2-yl-1H-imidazol-2-yl)benzamide] results in increased expression of CPED1 mRNA (PMID 27188386)
- [NOG protein co-treated with Phenylmercuric Acetate co-treated with dorsomorphin co-treated with 4-(5-benzo(1,3)dioxol-5-yl-4-pyridin-2-yl-1H-imidazol-2-yl)benzamide] results in increased expression of CPM mRNA (PMID 27188386)
- [LDN 193189 co-treated with 4-(5-benzo(1,3)dioxol-5-yl-4-pyridin-2-yl-1H-imidazol-2-yl)benzamide co-treated with FGF2 protein] results in increased expression of CPNE1 protein (PMID 37664457)
- [NOG protein co-treated with trichostatin A co-treated with dorsomorphin co-treated with 4-(5-benzo(1,3)dioxol-5-yl-4-pyridin-2-yl-1H-imidazol-2-yl)benzamide] results in decreased expression of CPNE2 mRNA (PMID 27188386)
- [NOG protein co-treated with trichostatin A co-treated with dorsomorphin co-treated with 4-(5-benzo(1,3)dioxol-5-yl-4-pyridin-2-yl-1H-imidazol-2-yl)benzamide] results in decreased expression of CPNE3 mRNA (PMID 27188386)
- [NOG protein co-treated with belinostat co-treated with dorsomorphin co-treated with 4-(5-benzo(1,3)dioxol-5-yl-4-pyridin-2-yl-1H-imidazol-2-yl)benzamide] results in increased expression of CPNE4 mRNA (PMID 27188386)
- [NOG protein co-treated with entinostat co-treated with dorsomorphin co-treated with 4-(5-benzo(1,3)dioxol-5-yl-4-pyridin-2-yl-1H-imidazol-2-yl)benzamide] results in increased expression of CPNE4 mRNA (PMID 27188386)
- [NOG protein co-treated with Panobinostat co-treated with dorsomorphin co-treated with 4-(5-benzo(1,3)dioxol-5-yl-4-pyridin-2-yl-1H-imidazol-2-yl)benzamide] results in increased expression of CPNE4 mRNA (PMID 27188386)
- [NOG protein co-treated with Valproic Acid co-treated with dorsomorphin co-treated with 4-(5-benzo(1,3)dioxol-5-yl-4-pyridin-2-yl-1H-imidazol-2-yl)benzamide] results in increased expression of CPNE4 mRNA (PMID 27188386)
- [NOG protein co-treated with Phenylmercuric Acetate co-treated with dorsomorphin co-treated with 4-(5-benzo(1,3)dioxol-5-yl-4-pyridin-2-yl-1H-imidazol-2-yl)benzamide] results in increased expression of CPNE8 mRNA (PMID 27188386)
- [NOG protein co-treated with Valproic Acid co-treated with dorsomorphin co-treated with 4-(5-benzo(1,3)dioxol-5-yl-4-pyridin-2-yl-1H-imidazol-2-yl)benzamide] results in increased expression of CPNE8 mRNA (PMID 27188386)
- [NOG protein co-treated with Valproic Acid co-treated with dorsomorphin co-treated with 4-(5-benzo(1,3)dioxol-5-yl-4-pyridin-2-yl-1H-imidazol-2-yl)benzamide] results in increased expression of CPOX mRNA (PMID 27188386)
- [NOG protein co-treated with Phenylmercuric Acetate co-treated with dorsomorphin co-treated with 4-(5-benzo(1,3)dioxol-5-yl-4-pyridin-2-yl-1H-imidazol-2-yl)benzamide] results in increased expression of CPQ mRNA (PMID 27188386)
- [NOG protein co-treated with trichostatin A co-treated with dorsomorphin co-treated with 4-(5-benzo(1,3)dioxol-5-yl-4-pyridin-2-yl-1H-imidazol-2-yl)benzamide] results in decreased expression of CPSF2 mRNA (PMID 27188386)
- [NOG protein co-treated with Phenylmercuric Acetate co-treated with dorsomorphin co-treated with 4-(5-benzo(1,3)dioxol-5-yl-4-pyridin-2-yl-1H-imidazol-2-yl)benzamide] results in decreased expression of CPSF6 mRNA (PMID 27188386)
- [NOG protein co-treated with Valproic Acid co-treated with dorsomorphin co-treated with 4-(5-benzo(1,3)dioxol-5-yl-4-pyridin-2-yl-1H-imidazol-2-yl)benzamide] results in decreased expression of CPSF6 mRNA (PMID 27188386)
- [LDN 193189 co-treated with 4-(5-benzo(1,3)dioxol-5-yl-4-pyridin-2-yl-1H-imidazol-2-yl)benzamide co-treated with FGF2 protein] results in increased expression of CPSF7 protein (PMID 37664457)
- [NOG protein co-treated with entinostat co-treated with dorsomorphin co-treated with 4-(5-benzo(1,3)dioxol-5-yl-4-pyridin-2-yl-1H-imidazol-2-yl)benzamide] results in increased expression of CPT1A mRNA (PMID 27188386)
- [NOG protein co-treated with mercuric bromide co-treated with dorsomorphin co-treated with 4-(5-benzo(1,3)dioxol-5-yl-4-pyridin-2-yl-1H-imidazol-2-yl)benzamide] results in increased expression of CPT1A mRNA (PMID 27188386)
- [NOG protein co-treated with p-Chloromercuribenzoic Acid co-treated with dorsomorphin co-treated with 4-(5-benzo(1,3)dioxol-5-yl-4-pyridin-2-yl-1H-imidazol-2-yl)benzamide] results in increased expression of CPT1A mRNA (PMID 27188386)
- [NOG protein co-treated with Phenylmercuric Acetate co-treated with dorsomorphin co-treated with 4-(5-benzo(1,3)dioxol-5-yl-4-pyridin-2-yl-1H-imidazol-2-yl)benzamide] results in increased expression of CPT1A mRNA (PMID 27188386)
- [NOG protein co-treated with Valproic Acid co-treated with dorsomorphin co-treated with 4-(5-benzo(1,3)dioxol-5-yl-4-pyridin-2-yl-1H-imidazol-2-yl)benzamide] results in increased expression of CPT1A mRNA (PMID 27188386)
- [NOG protein co-treated with trichostatin A co-treated with dorsomorphin co-treated with 4-(5-benzo(1,3)dioxol-5-yl-4-pyridin-2-yl-1H-imidazol-2-yl)benzamide] results in decreased expression of CPT1C mRNA (PMID 27188386)
- [LDN 193189 co-treated with 4-(5-benzo(1,3)dioxol-5-yl-4-pyridin-2-yl-1H-imidazol-2-yl)benzamide co-treated with FGF2 protein] results in increased expression of CPT2 protein (PMID 37664457)
- [LDN 193189 co-treated with 4-(5-benzo(1,3)dioxol-5-yl-4-pyridin-2-yl-1H-imidazol-2-yl)benzamide co-treated with FGF2 protein] results in increased expression of CPVL protein (PMID 37664457)
- [NOG protein co-treated with Phenylmercuric Acetate co-treated with dorsomorphin co-treated with 4-(5-benzo(1,3)dioxol-5-yl-4-pyridin-2-yl-1H-imidazol-2-yl)benzamide] results in increased expression of CPVL mRNA (PMID 27188386)
- [NOG protein co-treated with trichostatin A co-treated with dorsomorphin co-treated with 4-(5-benzo(1,3)dioxol-5-yl-4-pyridin-2-yl-1H-imidazol-2-yl)benzamide] results in increased expression of CPVL mRNA (PMID 27188386)
- [NOG protein co-treated with Valproic Acid co-treated with dorsomorphin co-treated with 4-(5-benzo(1,3)dioxol-5-yl-4-pyridin-2-yl-1H-imidazol-2-yl)benzamide] results in increased expression of CPVL mRNA (PMID 27188386)
- [NOG protein co-treated with entinostat co-treated with dorsomorphin co-treated with 4-(5-benzo(1,3)dioxol-5-yl-4-pyridin-2-yl-1H-imidazol-2-yl)benzamide] results in increased expression of CPXM2 mRNA (PMID 27188386)
- [NOG protein co-treated with mercuric bromide co-treated with dorsomorphin co-treated with 4-(5-benzo(1,3)dioxol-5-yl-4-pyridin-2-yl-1H-imidazol-2-yl)benzamide] results in increased expression of CPXM2 mRNA (PMID 27188386)
- [NOG protein co-treated with Panobinostat co-treated with dorsomorphin co-treated with 4-(5-benzo(1,3)dioxol-5-yl-4-pyridin-2-yl-1H-imidazol-2-yl)benzamide] results in increased expression of CPXM2 mRNA (PMID 27188386)
- [NOG protein co-treated with Phenylmercuric Acetate co-treated with dorsomorphin co-treated with 4-(5-benzo(1,3)dioxol-5-yl-4-pyridin-2-yl-1H-imidazol-2-yl)benzamide] results in increased expression of CPXM2 mRNA (PMID 27188386)
- [NOG protein co-treated with trichostatin A co-treated with dorsomorphin co-treated with 4-(5-benzo(1,3)dioxol-5-yl-4-pyridin-2-yl-1H-imidazol-2-yl)benzamide] results in increased expression of CPXM2 mRNA (PMID 27188386)
- [NOG protein co-treated with Valproic Acid co-treated with dorsomorphin co-treated with 4-(5-benzo(1,3)dioxol-5-yl-4-pyridin-2-yl-1H-imidazol-2-yl)benzamide] results in increased expression of CPXM2 mRNA (PMID 27188386)
- [NOG protein co-treated with belinostat co-treated with dorsomorphin co-treated with 4-(5-benzo(1,3)dioxol-5-yl-4-pyridin-2-yl-1H-imidazol-2-yl)benzamide] results in increased expression of CR1L mRNA (PMID 27188386)
- [NOG protein co-treated with entinostat co-treated with dorsomorphin co-treated with 4-(5-benzo(1,3)dioxol-5-yl-4-pyridin-2-yl-1H-imidazol-2-yl)benzamide] results in increased expression of CR1L mRNA (PMID 27188386)
- [NOG protein co-treated with Panobinostat co-treated with dorsomorphin co-treated with 4-(5-benzo(1,3)dioxol-5-yl-4-pyridin-2-yl-1H-imidazol-2-yl)benzamide] results in increased expression of CR1L mRNA (PMID 27188386)
- [NOG protein co-treated with trichostatin A co-treated with dorsomorphin co-treated with 4-(5-benzo(1,3)dioxol-5-yl-4-pyridin-2-yl-1H-imidazol-2-yl)benzamide] results in increased expression of CR1L mRNA (PMID 27188386)
- [NOG protein co-treated with Valproic Acid co-treated with dorsomorphin co-treated with 4-(5-benzo(1,3)dioxol-5-yl-4-pyridin-2-yl-1H-imidazol-2-yl)benzamide] results in increased expression of CR1L mRNA (PMID 27188386)
- [NOG protein co-treated with entinostat co-treated with dorsomorphin co-treated with 4-(5-benzo(1,3)dioxol-5-yl-4-pyridin-2-yl-1H-imidazol-2-yl)benzamide] results in increased expression of CR2 mRNA (PMID 27188386)
- [NOG protein co-treated with Panobinostat co-treated with dorsomorphin co-treated with 4-(5-benzo(1,3)dioxol-5-yl-4-pyridin-2-yl-1H-imidazol-2-yl)benzamide] results in increased expression of CR2 mRNA (PMID 27188386)
- [LDN 193189 co-treated with 4-(5-benzo(1,3)dioxol-5-yl-4-pyridin-2-yl-1H-imidazol-2-yl)benzamide co-treated with FGF2 protein] results in increased expression of CRABP1 protein (PMID 37664457)
- [NOG protein co-treated with entinostat co-treated with dorsomorphin co-treated with 4-(5-benzo(1,3)dioxol-5-yl-4-pyridin-2-yl-1H-imidazol-2-yl)benzamide] results in increased expression of CRABP1 mRNA (PMID 27188386)
- [NOG protein co-treated with Panobinostat co-treated with dorsomorphin co-treated with 4-(5-benzo(1,3)dioxol-5-yl-4-pyridin-2-yl-1H-imidazol-2-yl)benzamide] results in increased expression of CRABP1 mRNA (PMID 27188386)
- [NOG protein co-treated with Phenylmercuric Acetate co-treated with dorsomorphin co-treated with 4-(5-benzo(1,3)dioxol-5-yl-4-pyridin-2-yl-1H-imidazol-2-yl)benzamide] results in decreased expression of CRABP1 mRNA (PMID 27188386)
- [NOG protein co-treated with trichostatin A co-treated with dorsomorphin co-treated with 4-(5-benzo(1,3)dioxol-5-yl-4-pyridin-2-yl-1H-imidazol-2-yl)benzamide] results in increased expression of CRABP1 mRNA (PMID 27188386)
- [NOG protein co-treated with Valproic Acid co-treated with dorsomorphin co-treated with 4-(5-benzo(1,3)dioxol-5-yl-4-pyridin-2-yl-1H-imidazol-2-yl)benzamide] results in increased expression of CRABP1 mRNA (PMID 27188386)
- [LDN 193189 co-treated with 4-(5-benzo(1,3)dioxol-5-yl-4-pyridin-2-yl-1H-imidazol-2-yl)benzamide co-treated with FGF2 protein] results in increased expression of CRABP2 protein (PMID 37664457)
- [NOG protein co-treated with Panobinostat co-treated with dorsomorphin co-treated with 4-(5-benzo(1,3)dioxol-5-yl-4-pyridin-2-yl-1H-imidazol-2-yl)benzamide] results in increased expression of CRABP2 mRNA (PMID 27188386)
- [NOG protein co-treated with trichostatin A co-treated with dorsomorphin co-treated with 4-(5-benzo(1,3)dioxol-5-yl-4-pyridin-2-yl-1H-imidazol-2-yl)benzamide] results in increased expression of CRABP2 mRNA (PMID 27188386)
- [NOG protein co-treated with Valproic Acid co-treated with dorsomorphin co-treated with 4-(5-benzo(1,3)dioxol-5-yl-4-pyridin-2-yl-1H-imidazol-2-yl)benzamide] results in increased expression of CRABP2 mRNA (PMID 27188386)
- [NOG protein co-treated with Vorinostat co-treated with dorsomorphin co-treated with 4-(5-benzo(1,3)dioxol-5-yl-4-pyridin-2-yl-1H-imidazol-2-yl)benzamide] results in increased expression of CRABP2 mRNA (PMID 27188386)
- [NOG protein co-treated with Valproic Acid co-treated with dorsomorphin co-treated with 4-(5-benzo(1,3)dioxol-5-yl-4-pyridin-2-yl-1H-imidazol-2-yl)benzamide] results in increased expression of CRB1 mRNA (PMID 27188386)
- [LDN 193189 co-treated with 4-(5-benzo(1,3)dioxol-5-yl-4-pyridin-2-yl-1H-imidazol-2-yl)benzamide co-treated with FGF2 protein] results in increased expression of CRB2 protein (PMID 37664457)
- [NOG protein co-treated with Valproic Acid co-treated with dorsomorphin co-treated with 4-(5-benzo(1,3)dioxol-5-yl-4-pyridin-2-yl-1H-imidazol-2-yl)benzamide] results in decreased expression of CRB2 mRNA (PMID 27188386)
- [NOG protein co-treated with trichostatin A co-treated with dorsomorphin co-treated with 4-(5-benzo(1,3)dioxol-5-yl-4-pyridin-2-yl-1H-imidazol-2-yl)benzamide] results in increased expression of CREB3L2 mRNA (PMID 27188386)
- [NOG protein co-treated with Valproic Acid co-treated with dorsomorphin co-treated with 4-(5-benzo(1,3)dioxol-5-yl-4-pyridin-2-yl-1H-imidazol-2-yl)benzamide] results in increased expression of CREB3L2 mRNA (PMID 27188386)
- [NOG protein co-treated with Phenylmercuric Acetate co-treated with dorsomorphin co-treated with 4-(5-benzo(1,3)dioxol-5-yl-4-pyridin-2-yl-1H-imidazol-2-yl)benzamide] results in decreased expression of CREB3L4 mRNA (PMID 27188386)
- [NOG protein co-treated with entinostat co-treated with dorsomorphin co-treated with 4-(5-benzo(1,3)dioxol-5-yl-4-pyridin-2-yl-1H-imidazol-2-yl)benzamide] results in decreased expression of CREB5 mRNA (PMID 27188386)
- [NOG protein co-treated with Phenylmercuric Acetate co-treated with dorsomorphin co-treated with 4-(5-benzo(1,3)dioxol-5-yl-4-pyridin-2-yl-1H-imidazol-2-yl)benzamide] results in increased expression of CREB5 mRNA (PMID 27188386)
- [NOG protein co-treated with Valproic Acid co-treated with dorsomorphin co-treated with 4-(5-benzo(1,3)dioxol-5-yl-4-pyridin-2-yl-1H-imidazol-2-yl)benzamide] results in decreased expression of CREBBP mRNA (PMID 27188386)
- [NOG protein co-treated with entinostat co-treated with dorsomorphin co-treated with 4-(5-benzo(1,3)dioxol-5-yl-4-pyridin-2-yl-1H-imidazol-2-yl)benzamide] results in decreased expression of CREBRF mRNA (PMID 27188386)
- [NOG protein co-treated with Valproic Acid co-treated with dorsomorphin co-treated with 4-(5-benzo(1,3)dioxol-5-yl-4-pyridin-2-yl-1H-imidazol-2-yl)benzamide] results in decreased expression of CREBRF mRNA (PMID 27188386)
- [NOG protein co-treated with trichostatin A co-treated with dorsomorphin co-treated with 4-(5-benzo(1,3)dioxol-5-yl-4-pyridin-2-yl-1H-imidazol-2-yl)benzamide] results in decreased expression of CREBZF mRNA (PMID 27188386)
- [NOG protein co-treated with mercuric bromide co-treated with dorsomorphin co-treated with 4-(5-benzo(1,3)dioxol-5-yl-4-pyridin-2-yl-1H-imidazol-2-yl)benzamide] results in increased expression of CREG1 mRNA (PMID 27188386)
- [NOG protein co-treated with Phenylmercuric Acetate co-treated with dorsomorphin co-treated with 4-(5-benzo(1,3)dioxol-5-yl-4-pyridin-2-yl-1H-imidazol-2-yl)benzamide] results in increased expression of CREG1 mRNA (PMID 27188386)
- [NOG protein co-treated with Valproic Acid co-treated with dorsomorphin co-treated with 4-(5-benzo(1,3)dioxol-5-yl-4-pyridin-2-yl-1H-imidazol-2-yl)benzamide] results in increased expression of CREG1 mRNA (PMID 27188386)
- [NOG protein co-treated with Phenylmercuric Acetate co-treated with dorsomorphin co-treated with 4-(5-benzo(1,3)dioxol-5-yl-4-pyridin-2-yl-1H-imidazol-2-yl)benzamide] results in increased expression of CRELD2 mRNA (PMID 27188386)
- [NOG protein co-treated with Phenylmercuric Acetate co-treated with dorsomorphin co-treated with 4-(5-benzo(1,3)dioxol-5-yl-4-pyridin-2-yl-1H-imidazol-2-yl)benzamide] results in increased expression of CREM mRNA (PMID 27188386)
- [NOG protein co-treated with trichostatin A co-treated with dorsomorphin co-treated with 4-(5-benzo(1,3)dioxol-5-yl-4-pyridin-2-yl-1H-imidazol-2-yl)benzamide] results in decreased expression of CREM mRNA (PMID 27188386)
- [NOG protein co-treated with Valproic Acid co-treated with dorsomorphin co-treated with 4-(5-benzo(1,3)dioxol-5-yl-4-pyridin-2-yl-1H-imidazol-2-yl)benzamide] results in increased expression of CRH mRNA (PMID 27188386)
- [NOG protein co-treated with mercuric bromide co-treated with dorsomorphin co-treated with 4-(5-benzo(1,3)dioxol-5-yl-4-pyridin-2-yl-1H-imidazol-2-yl)benzamide] results in increased expression of CRIM1 mRNA (PMID 27188386)
- [NOG protein co-treated with Phenylmercuric Acetate co-treated with dorsomorphin co-treated with 4-(5-benzo(1,3)dioxol-5-yl-4-pyridin-2-yl-1H-imidazol-2-yl)benzamide] results in increased expression of CRIM1 mRNA (PMID 27188386)
- [NOG protein co-treated with trichostatin A co-treated with dorsomorphin co-treated with 4-(5-benzo(1,3)dioxol-5-yl-4-pyridin-2-yl-1H-imidazol-2-yl)benzamide] results in increased expression of CRIM1 mRNA (PMID 27188386)
- [NOG protein co-treated with Valproic Acid co-treated with dorsomorphin co-treated with 4-(5-benzo(1,3)dioxol-5-yl-4-pyridin-2-yl-1H-imidazol-2-yl)benzamide] results in increased expression of CRIM1 mRNA (PMID 27188386)
- [NOG protein co-treated with Vorinostat co-treated with dorsomorphin co-treated with 4-(5-benzo(1,3)dioxol-5-yl-4-pyridin-2-yl-1H-imidazol-2-yl)benzamide] results in increased expression of CRIM1 mRNA (PMID 27188386)
- [NOG protein co-treated with belinostat co-treated with dorsomorphin co-treated with 4-(5-benzo(1,3)dioxol-5-yl-4-pyridin-2-yl-1H-imidazol-2-yl)benzamide] results in increased expression of CRIP1 mRNA (PMID 27188386)
- [NOG protein co-treated with entinostat co-treated with dorsomorphin co-treated with 4-(5-benzo(1,3)dioxol-5-yl-4-pyridin-2-yl-1H-imidazol-2-yl)benzamide] results in increased expression of CRIP1 mRNA (PMID 27188386)
- [NOG protein co-treated with Panobinostat co-treated with dorsomorphin co-treated with 4-(5-benzo(1,3)dioxol-5-yl-4-pyridin-2-yl-1H-imidazol-2-yl)benzamide] results in increased expression of CRIP1 mRNA (PMID 27188386)
- [NOG protein co-treated with trichostatin A co-treated with dorsomorphin co-treated with 4-(5-benzo(1,3)dioxol-5-yl-4-pyridin-2-yl-1H-imidazol-2-yl)benzamide] results in increased expression of CRIP1 mRNA (PMID 27188386)
- [NOG protein co-treated with Valproic Acid co-treated with dorsomorphin co-treated with 4-(5-benzo(1,3)dioxol-5-yl-4-pyridin-2-yl-1H-imidazol-2-yl)benzamide] results in increased expression of CRIP1 mRNA (PMID 27188386)
- [NOG protein co-treated with Phenylmercuric Acetate co-treated with dorsomorphin co-treated with 4-(5-benzo(1,3)dioxol-5-yl-4-pyridin-2-yl-1H-imidazol-2-yl)benzamide] results in decreased expression of CRIP3 mRNA (PMID 27188386)
- [NOG protein co-treated with Panobinostat co-treated with dorsomorphin co-treated with 4-(5-benzo(1,3)dioxol-5-yl-4-pyridin-2-yl-1H-imidazol-2-yl)benzamide] results in increased expression of CRISPLD1 mRNA (PMID 27188386)
- [NOG protein co-treated with Phenylmercuric Acetate co-treated with dorsomorphin co-treated with 4-(5-benzo(1,3)dioxol-5-yl-4-pyridin-2-yl-1H-imidazol-2-yl)benzamide] results in increased expression of CRISPLD1 mRNA (PMID 27188386)
- [NOG protein co-treated with trichostatin A co-treated with dorsomorphin co-treated with 4-(5-benzo(1,3)dioxol-5-yl-4-pyridin-2-yl-1H-imidazol-2-yl)benzamide] results in increased expression of CRISPLD1 mRNA (PMID 27188386)
- [NOG protein co-treated with Valproic Acid co-treated with dorsomorphin co-treated with 4-(5-benzo(1,3)dioxol-5-yl-4-pyridin-2-yl-1H-imidazol-2-yl)benzamide] results in increased expression of CRISPLD1 mRNA (PMID 27188386)
- [NOG protein co-treated with Valproic Acid co-treated with dorsomorphin co-treated with 4-(5-benzo(1,3)dioxol-5-yl-4-pyridin-2-yl-1H-imidazol-2-yl)benzamide] results in increased expression of CRISPLD2 mRNA (PMID 27188386)
- [LDN 193189 co-treated with 4-(5-benzo(1,3)dioxol-5-yl-4-pyridin-2-yl-1H-imidazol-2-yl)benzamide co-treated with FGF2 protein] results in increased expression of CRK protein (PMID 37664457)
- [LDN 193189 co-treated with 4-(5-benzo(1,3)dioxol-5-yl-4-pyridin-2-yl-1H-imidazol-2-yl)benzamide co-treated with FGF2 protein] results in increased expression of CRKL protein (PMID 37664457)
- [NOG protein co-treated with entinostat co-treated with dorsomorphin co-treated with 4-(5-benzo(1,3)dioxol-5-yl-4-pyridin-2-yl-1H-imidazol-2-yl)benzamide] results in increased expression of CRLF1 mRNA (PMID 27188386)
- [LDN 193189 co-treated with 4-(5-benzo(1,3)dioxol-5-yl-4-pyridin-2-yl-1H-imidazol-2-yl)benzamide co-treated with FGF2 protein] results in increased expression of CRMP1 protein (PMID 37664457)
- [NOG protein co-treated with Phenylmercuric Acetate co-treated with dorsomorphin co-treated with 4-(5-benzo(1,3)dioxol-5-yl-4-pyridin-2-yl-1H-imidazol-2-yl)benzamide] results in decreased expression of CRNDE mRNA (PMID 27188386)
- [NOG protein co-treated with entinostat co-treated with dorsomorphin co-treated with 4-(5-benzo(1,3)dioxol-5-yl-4-pyridin-2-yl-1H-imidazol-2-yl)benzamide] results in decreased expression of CROT mRNA (PMID 27188386)
- [NOG protein co-treated with Phenylmercuric Acetate co-treated with dorsomorphin co-treated with 4-(5-benzo(1,3)dioxol-5-yl-4-pyridin-2-yl-1H-imidazol-2-yl)benzamide] results in increased expression of CROT mRNA (PMID 27188386)
- [NOG protein co-treated with trichostatin A co-treated with dorsomorphin co-treated with 4-(5-benzo(1,3)dioxol-5-yl-4-pyridin-2-yl-1H-imidazol-2-yl)benzamide] results in decreased expression of CROT mRNA (PMID 27188386)
- [NOG protein co-treated with trichostatin A co-treated with dorsomorphin co-treated with 4-(5-benzo(1,3)dioxol-5-yl-4-pyridin-2-yl-1H-imidazol-2-yl)benzamide] results in increased expression of CRTAP mRNA (PMID 27188386)
- [NOG protein co-treated with Valproic Acid co-treated with dorsomorphin co-treated with 4-(5-benzo(1,3)dioxol-5-yl-4-pyridin-2-yl-1H-imidazol-2-yl)benzamide] results in decreased expression of CRTAP mRNA (PMID 27188386)
- [LDN 193189 co-treated with 4-(5-benzo(1,3)dioxol-5-yl-4-pyridin-2-yl-1H-imidazol-2-yl)benzamide co-treated with EGF protein co-treated with FGF2 protein] results in increased expression of CRYAB mRNA (PMID 34480604)
- [NOG protein co-treated with Valproic Acid co-treated with dorsomorphin co-treated with 4-(5-benzo(1,3)dioxol-5-yl-4-pyridin-2-yl-1H-imidazol-2-yl)benzamide] results in increased expression of CRYAB mRNA (PMID 27188386)
- [NOG protein co-treated with Panobinostat co-treated with dorsomorphin co-treated with 4-(5-benzo(1,3)dioxol-5-yl-4-pyridin-2-yl-1H-imidazol-2-yl)benzamide] results in decreased expression of CRYBA1 mRNA (PMID 27188386)
- [NOG protein co-treated with Valproic Acid co-treated with dorsomorphin co-treated with 4-(5-benzo(1,3)dioxol-5-yl-4-pyridin-2-yl-1H-imidazol-2-yl)benzamide] results in decreased expression of CRYBA1 mRNA (PMID 27188386)
- [NOG protein co-treated with belinostat co-treated with dorsomorphin co-treated with 4-(5-benzo(1,3)dioxol-5-yl-4-pyridin-2-yl-1H-imidazol-2-yl)benzamide] results in decreased expression of CRYBA4 mRNA (PMID 27188386)
- [NOG protein co-treated with mercuric bromide co-treated with dorsomorphin co-treated with 4-(5-benzo(1,3)dioxol-5-yl-4-pyridin-2-yl-1H-imidazol-2-yl)benzamide] results in decreased expression of CRYBA4 mRNA (PMID 27188386)
- [NOG protein co-treated with Panobinostat co-treated with dorsomorphin co-treated with 4-(5-benzo(1,3)dioxol-5-yl-4-pyridin-2-yl-1H-imidazol-2-yl)benzamide] results in decreased expression of CRYBA4 mRNA (PMID 27188386)
- [NOG protein co-treated with Phenylmercuric Acetate co-treated with dorsomorphin co-treated with 4-(5-benzo(1,3)dioxol-5-yl-4-pyridin-2-yl-1H-imidazol-2-yl)benzamide] results in decreased expression of CRYBA4 mRNA (PMID 27188386)
- [NOG protein co-treated with Valproic Acid co-treated with dorsomorphin co-treated with 4-(5-benzo(1,3)dioxol-5-yl-4-pyridin-2-yl-1H-imidazol-2-yl)benzamide] results in decreased expression of CRYBA4 mRNA (PMID 27188386)
- [NOG protein co-treated with belinostat co-treated with dorsomorphin co-treated with 4-(5-benzo(1,3)dioxol-5-yl-4-pyridin-2-yl-1H-imidazol-2-yl)benzamide] results in increased expression of CRYBG1 mRNA (PMID 27188386)
- [NOG protein co-treated with entinostat co-treated with dorsomorphin co-treated with 4-(5-benzo(1,3)dioxol-5-yl-4-pyridin-2-yl-1H-imidazol-2-yl)benzamide] results in increased expression of CRYBG1 mRNA (PMID 27188386)
- [NOG protein co-treated with Panobinostat co-treated with dorsomorphin co-treated with 4-(5-benzo(1,3)dioxol-5-yl-4-pyridin-2-yl-1H-imidazol-2-yl)benzamide] results in increased expression of CRYBG1 mRNA (PMID 27188386)
- [NOG protein co-treated with Valproic Acid co-treated with dorsomorphin co-treated with 4-(5-benzo(1,3)dioxol-5-yl-4-pyridin-2-yl-1H-imidazol-2-yl)benzamide] results in increased expression of CRYBG1 mRNA (PMID 27188386)
- [NOG protein co-treated with Phenylmercuric Acetate co-treated with dorsomorphin co-treated with 4-(5-benzo(1,3)dioxol-5-yl-4-pyridin-2-yl-1H-imidazol-2-yl)benzamide] results in increased expression of CRYBG2 mRNA (PMID 27188386)
- [NOG protein co-treated with Valproic Acid co-treated with dorsomorphin co-treated with 4-(5-benzo(1,3)dioxol-5-yl-4-pyridin-2-yl-1H-imidazol-2-yl)benzamide] results in increased expression of CRYBG2 mRNA (PMID 27188386)
- [NOG protein co-treated with entinostat co-treated with dorsomorphin co-treated with 4-(5-benzo(1,3)dioxol-5-yl-4-pyridin-2-yl-1H-imidazol-2-yl)benzamide] results in increased expression of CRYM mRNA (PMID 27188386)
- [NOG protein co-treated with Phenylmercuric Acetate co-treated with dorsomorphin co-treated with 4-(5-benzo(1,3)dioxol-5-yl-4-pyridin-2-yl-1H-imidazol-2-yl)benzamide] results in decreased expression of CRYM mRNA (PMID 27188386)
- [LDN 193189 co-treated with 4-(5-benzo(1,3)dioxol-5-yl-4-pyridin-2-yl-1H-imidazol-2-yl)benzamide co-treated with FGF2 protein] results in increased expression of CRYZ protein (PMID 37664457)
- [LDN 193189 co-treated with 4-(5-benzo(1,3)dioxol-5-yl-4-pyridin-2-yl-1H-imidazol-2-yl)benzamide co-treated with FGF2 protein] results in increased expression of CRYZL1 protein (PMID 37664457)
- [LDN 193189 co-treated with 4-(5-benzo(1,3)dioxol-5-yl-4-pyridin-2-yl-1H-imidazol-2-yl)benzamide co-treated with FGF2 protein] results in decreased expression of CSDE1 protein (PMID 37664457)
- [NOG protein co-treated with Phenylmercuric Acetate co-treated with dorsomorphin co-treated with 4-(5-benzo(1,3)dioxol-5-yl-4-pyridin-2-yl-1H-imidazol-2-yl)benzamide] results in increased expression of CSF1 mRNA (PMID 27188386)
- [NOG protein co-treated with mercuric bromide co-treated with dorsomorphin co-treated with 4-(5-benzo(1,3)dioxol-5-yl-4-pyridin-2-yl-1H-imidazol-2-yl)benzamide] results in increased expression of CSF2RA mRNA (PMID 27188386)
- [NOG protein co-treated with Panobinostat co-treated with dorsomorphin co-treated with 4-(5-benzo(1,3)dioxol-5-yl-4-pyridin-2-yl-1H-imidazol-2-yl)benzamide] results in increased expression of CSF2RA mRNA (PMID 27188386)
